# Irr regulon

Organism: Roseovarius nubinhibens ISM
Source: RegPrecise 3
Regulator type: Transcription factor
Regulation mode: repressor
Size: 16 genes in 4 operons
Method: comparative genomics reconstruction; positions are relative to the first gene's start codon

Regulated operons:
Operon iscR-sufS-sufB-ISM_16000-PF02475-ISM_15990-PF02475-PDB:3cvoA-sufC-sufD-PF04893-PF04893-sufS2
  Site: ACTTTAGAACTGTTCTAAACA at -129 (score 6.3)
  iscR (ISM_16015): Iron-sulfur cluster regulator IscR
  sufS (ISM_16010): Cysteine desulfurase (EC 2.8.1.7)
  sufB (ISM_16005): Iron-sulfur assembly protein SufB
  ISM_16000: hypothetical protein
  PF02475 (ISM_15995): Methyltransferase FkbM
  ISM_15990: hypothetical protein
  PF02475 (ISM_15985): Protein of unknown function Met10
  PDB:3cvoA (ISM_15980): hypothetical protein
  sufC (ISM_15975): Iron-sulfur cluster assembly ATPase protein SufC
  sufD (ISM_15970): Iron-sulfur cluster assembly protein SufD
  PF04893 (ISM_15965): hypothetical protein
  PF04893 (ISM_15960): hypothetical protein
  sufS2 (ISM_15955): Cysteine desulfurase (EC 2.8.1.7), SufS subfamily
Operon fssA
  Site: TTTTTAGAATCGTTCCAAATC at -77 (score 5.6)
  fssA (ISM_02850): putative nifU-like iron-sulphur cluster scaffold protein
Operon mbfA
  Site: AGTTTAGAATCATTCTAATTG at -39 (score 5.9)
  mbfA (ISM_08740): membrane-bound ferritin
Operon katG
  Site: CGCTTAGAACGATTCCAAGGC at -92 (score 4.6)
  katG (ISM_16225): Catalase (EC 1.11.1.6) / Peroxidase (EC 1.11.1.7)

Biological process: Iron homeostasis
Effector: Heme
Regulator family: FUR
Regulator locus tag: ISM_00785
Regulog: Irr - Rhodobacterales
